Pathway figure: Potential inhibitors of Norrin
Paper: Norrin in cancer: from a promising prognostic biomarker to a novel therapeutic target. Jiaqing Zhang, et al. Front Oncol. 2025 Nov 21;15(NA). PMC12678092, F5

Caption: The potential inhibitors of Norrin. Here, the abovementioned compounds are classified and organized according to their mechanisms of action: (A) Exerts its effect through the Wnt pathway; (B) Exerts its effect through the AKT pathway; (C) Exerts its effect through the Notch pathway
